# 3beta-hydroxyandrost-5-en-17-one 3-sulfate sulfohydrolase
KEGG reaction R03404

## Equation
Dehydroepiandrosterone sulfate + H2O <=> Dehydroepiandrosterone + Sulfate

## Compounds
  H2O (C00001, H2O)
  Sulfate (C00059, H2SO4)
  Dehydroepiandrosterone (C01227, C19H28O2)
  Dehydroepiandrosterone sulfate (C04555, C19H28O5S)

## Substrate-product pairs
  Dehydroepiandrosterone / Dehydroepiandrosterone sulfate (RC00231)

## Pathways
  Steroid hormone biosynthesis (map00140)
  Metabolic pathways (map01100)

## Enzymes
  steryl-sulfatase (EC 3.1.6.2)

## Orthologs
  steryl-sulfatase (STS, K01131): human STS

## Cross-references
  RHEA: 19876
